Regulator: MLL3 complex
Type: complex
Organism: Homo sapiens
Identifier: SIGNOR-C446
Members: KMT2C, MLL/SET subcomplex

Targets:
1. MLL3 complex (complex) down-regulates the activity of H3-3A by methylation at Lys5. PMID 34156443
2. MLL3 complex (complex) down-regulates the activity of H3-4 by methylation at Lys5. PMID 34156443
3. MLL3 complex (complex) down-regulates the activity of H3C1 by methylation at Lys5. PMID 34156443